N(7)-methylguanine-tRNA biosynthesis in Roseobacter denitrificans (strain ATCC 33942 / OCh 114) (Erythrobacter sp. (strain OCh 114)) (Roseobacter denitrificans)

Class: tRNA modification

Member: tRNA (guanine-N(7)-)-methyltransferase, gene trmB (RD1_3915), UniProt Q161H1, EC 2.1.1.33
  guanosine(46) in tRNA + S-adenosyl-L-methionine = N(7)-methylguanosine(46) in tRNA + S-adenosyl-L-homocysteine [RHEA:42708]
  Function: Catalyzes the formation of N(7)-methylguanine at position 46 (m7G46) in tRNA.
  Evidence for the pathway: by sequence model
